MNXR165427: alcohol dehydrogenase

Reaction: NADH (MNXM10) + an aldehyde (MNXM277) = a primary alcohol (MNXM730353) + NAD(+) (MNXM8)
Not balanced or not checked.
Compounds:
- NADH (MNXM10; chebi:57945), C21H27N7O14P2, charge -2, SMILES NC(=O)C1=CN([C@@H]2O[C@H](COP(=O)([O-])OP(=O)([O-])OC[C@H]3O[C@@H](N4C=NC5=C4N=CN=C5N)[C@H](O)[C@@H]3O)[C@@H](O)[C@H]2O)C=CC1
- an aldehyde (MNXM277; chebi:17478), CHO*, charge 0, SMILES [*]C=O
- a primary alcohol (MNXM730353; chebi:15734), CH3O*, charge 0, SMILES [*]CO
- NAD(+) (MNXM8; chebi:57540), C21H26N7O14P2, charge -1, SMILES NC(=O)C1=CC=C[N+]([C@@H]2O[C@H](COP(=O)([O-])OP(=O)([O-])OC[C@H]3O[C@@H](N4C=NC5=C4N=CN=C5N)[C@H](O)[C@@H]3O)[C@@H](O)[C@H]2O)=C1
EC numbers: 1.1.1.1 (alcohol dehydrogenase); 1.1.1.71 (alcohol dehydrogenase [NAD(P)(+)])

The same reaction in each source database:
- Rhea 10736: a primary alcohol + NAD(+) = an aldehyde + NADH + H(+)
